Candidate Homo sapiens genes, from OCR of the figure and alias matching: MMP9, ADM, CSF1, IFNB1, TNFSF10, IL15, IL2, TACSTD2, TBXAS1, IL2RA, CASP3, PUM1, BAX, FADD, MOAP1, BCL2, GADD45B, UGCG, CSNK2B, STAT1, CASP8, CDKN1A, TERT, FOXP3, ETS1, MYC, STAT5B, SATB1, GADD45G, SNAPC4

Caption: Image based in an analysis of the gene expression matrix in the Ingenuity database for Systems Pathways Analysis (IPA) . Molecules in green are transcriptionally down-regulated whereas molecules in red are transcriptionally over-expressed.
Paper: Whole Genome Gene Expression Analysis Reveals Casiopeína-Induced Apoptosis Pathways. Alejandra Idan Valencia-Cruz, et al. PLoS One. 2013;8(1):e54664. PMC3561376, F5
Pathway figure: Whole Genome Gene Expression Analysis Reveals Casiopeína-Induced Apoptosis Pathways
